T-box(Leu) regulon
Clostridium scindens ATCC 35704, RegPrecise 3

Biological process: Amino acid metabolism
Effector: Leu-tRNA
Regulator family: RF00230
Regulog: T-box(Leu) - Clostridiaceae
Regulator type: RNA regulatory element
Size: 1 genes in 1 operons
Method: comparative genomics reconstruction; positions are relative to the first gene's start codon

Regulated operons:
- leuS. Element: TAGAAACGAAGAAGA... at -198 (score 109.6). Genes: leuS (CLOSCI_03648): Leucyl-tRNA synthetase (EC 6.1.1.4).
